1-O-(alk-1-enyl)-acyl-sn-glycero-3-phosphoethanolamine
======================================================

SwissLipids class SLM:000001151.
Abbreviation: PE(P-)
Synonyms: Phosphatidylethanolamine (P-)
Parent class: Monoalkylmonoacylglycero-3-phosphoethanolamine
Formula: C8H14NO7PR2
SMILES: [NH3+]CCOP([O-])(=O)OCC(COC=C[*])OC([*])=O
ChEBI: CHEBI:78198
Subclasses: 1-O-(1Z-alkenyl)-2-acyl-sn-glycero-3-phosphoethanolamine
Lipid structures in the class: 1024